# conserved hypothetical protein (PA3934)

Organism: Pseudomonas aeruginosa PAO1
Location: Cytoplasmic Membrane
General function: transmembrane transport